Pathway figure: Signaling Pathway and Dysregulation of PD1 and its Ligands in Lymphoid Malignancies
Paper: Signaling Pathway and Dysregulation of PD1 and its Ligands in Lymphoid Malignancies. Yi Xia, et al. Biochim Biophys Acta. ;1865(1):58-71. PMC4733614, F1
Automatic matches of the figure's words to Homo sapiens gene names (unchecked): BCR, SYK, NFATC1, IRF9

Caption: (A) TCR engagement initiates PD-1 transcription through NFATc1 binding at the 5’ promoter region of PD-1. Transcriptional activity is prolonged by sustained stimulation of interferon-α in the context of chronic infection or tumor through association of IFN-responsive factor 9 (IRF9) with the IFN stimulation response element within the PD-1 promoter. Upon PD-1 engagement, SHP1/2 are recruited and dephosphorylate downstream members of the TCR signaling pathway (e.g. CD3δ and ZAP70) disrupting the normal TCR response as well as inhibiting PKCθ, RAS-Erk, and PI3K–Akt signaling. Consequently, PD-1 activation reduces the stability of the immunological synapse as well as the level of T cell survival proteins and leads to impaired cell growth and effector function. (B) In B cells, the recruitment of SHP-2 reduces the tyrosine phosphorylation levels of key signal transducers including the Igβ, Syk, PLCγ, vav, and PI3K pathways, thus suppressing BCR-mediated growth retardation, Ca2+ mobilization, and antibody secretion.
